dolichol:NADP+ oxidoreductase
KEGG reaction R13403

Equation:
Dolichol + NADP+ <=> Dolichal + NADPH + H+

Compounds:
  NADPH (C00005, C21H30N7O17P3)
  NADP+ (C00006, C21H29N7O17P3)
  H+ (C00080, H)
  Dolichol (C00381, C20H36O(C5H8)n)
  Dolichal (C22975, C20H34O(C5H8)n)

Pathways:
  N-Glycan biosynthesis (map00510)
  Metabolic pathways (map01100)

Enzymes:
  polyprenol dehydrogenase [NAD(P)H] (EC 1.1.1.441)

Orthologs:
  polyprenol dehydrogenase [NAD(P)H] (DHRSX, K11170): human DHRSX
